ELL (Homo sapiens): relations recorded in Comparative Toxicogenomics Database
Pathway Commons computed the links between genes from records about chemicals. Many just mean that two genes share a chemical or a treatment in the cited papers.

ELL is affected by Arsenic [PMID 25304211]; CGP 52608 [PMID 28238834]; FR900359 [PMID 37730182]; N(alpha)-methyl-L-tryptophan [PMID 31054353]; Silver [PMID 26014281]; acrylamide [PMID 32763439]; aflatoxin B1 [PMID 30157460]; all-trans-retinoic acid [PMID 33167477]; aristolochic acid A [PMID 33212167]; benzo[a]pyrene [PMID 27901495]; benzo[e]pyrene [PMID 30157460]; caffeine [PMID 35688186]; copper(II) oxide [PMID 22077320]; copper(II) sulfate [PMID 19549813]; cyclosporin A [PMID 25562108]; cylindrospermopsin [PMID 24921660]; diazinon [PMID 22964155]; doxorubicin [PMID 29803840]; hydralazine [PMID 17183730]; methapyrilene [PMID 30157460]; methotrexate [PMID 24449571]; ozone [PMID 35430440]; raloxifene hydrochloride [PMID 15849065]; valproic acid [PMID 17183730, 29154799].
ELL is in a complex with RORA.